Pathway figure: NOX2‐mediated EndMT impairs angiogenesis‐osteogenesis coupling and osseointegration under diabetic conditions
Paper: NOX2‐Driven Oxidative Stress Promotes EndMT and Uncouples Angiogenesis–Osteogenesis at the Bone–Implant Interface in Diabetes. Zimei Wu, et al. Adv Sci (Weinh). 2026 Jan;13(4). PMC12822455, F8
Text mining of the figure suggests these Homo sapiens genes: FGF1, VEGFA, WNT3A

Caption: Schematic illustration of NOX2‐mediated EndMT impairs angiogenesis‐osteogenesis coupling and osseointegration under diabetic conditions. Endothelial NOX2–driven oxidative stress triggers EndMT and loss of type‐H vessels, uncoupling angiogenesis from osteogenesis at the diabetic implant interface. Blocking NOX2 restores endothelial identity, re‐couples vessel–bone signaling, and improves osseointegration. Transcriptomics confirm pathway reversals and reduced EC to OB ephrin/plexin guidance, highlighting NOX2 as an actionable interface target
